MNXR182134: alcohol:quinone oxidoreductase

Reaction: ethanol + ubiquinone-10 = ubiquinol-10 + acetaldehyde
Mass and charge balanced.
EC numbers: 1.1.5.5 (alcohol dehydrogenase (quinone))

The same reaction in each source database:
- ModelSEED rxn37036 (alcohol:quinone oxidoreductase; RXN-11039.c.metaexp.CPD-9958_UBIQUINONE-10; alcohol dehydrogenase (quinone); associated quinohaemoprotein alcohol dehydrogenase; type III ADH): Ethanol + Ubidecarenone = Acetaldehyde + ubiquinol(10)
